Organism: Lactobacillus acidophilus (strain ATCC 700396 / NCK56 / N2 / NCFM)

Sub-pathway: D-fructose 6-phosphate from N-acetylneuraminate
Step 5 of 5: Glucosamine-6-phosphate deaminase, gene nagB (LBA1948), UniProt Q5FHT1, EC 3.5.99.6
  alpha-D-glucosamine 6-phosphate + H2O = beta-D-fructose 6-phosphate + NH4(+) [RHEA:12172]
  Function: Catalyzes the reversible isomerization-deamination of glucosamine 6-phosphate (GlcN6P) to form fructose 6-phosphate (Fru6P) and ammonium ion.
  Evidence for the pathway: by sequence model

Pathway: N-acetylneuraminate degradation (amino-sugar metabolism) in Lactobacillus acidophilus (strain ATCC 700396 / NCK56 / N2 / NCFM).
